Relations of Homo sapiens TCF24 in Comparative Toxicogenomics Database, through Pathway Commons
This database curates links between chemicals and genes. Its gene-to-gene pairs are inferred by rule, often only because both genes are linked to the same chemical, so the cited papers may not show a direct effect.

TCF24 has its expression controlled by NOG [PMID 27188386].
TCF24 is affected by Arsenic Trioxide [PMID 26705709]; N(alpha)-methyl-L-tryptophan [PMID 31054353]; S-(1,2-dichlorovinyl)-L-cysteine [PMID 35811015]; cadmium atom [PMID 24376830]; dorsomorphin [PMID 27188386]; entinostat [PMID 26272509, 27188386]; lipopolysaccharide [PMID 35811015]; triadimefon [PMID 26705709]; valproic acid [PMID 24383497, 25979313, 28001369].